Networks representing protein-protein interactions in differentially regulated proteins from the NOD1 (HS578T/NOD1) (a) and NOD2 (HS578T/NOD2) (b) experimental groups
Proteome profiling of triple negative breast cancer cells overexpressing NOD1 and NOD2 receptors unveils molecular signatures of malignant cell proliferation. Fernando J. Velloso, et al. BMC Genomics. 2019;20:152. PMC6385390, F4

Networks representing protein-protein interactions in differentially regulated proteins from the NOD1 (HS578T/NOD1) (a) and NOD2 (HS578T/NOD2) (b) experimental groups. Networks generated via Qiagen Ingenuity® Pathway Analysis (IPA®) and organized in radial distribution to emphasize major regulatory nodes. Direct protein interactions are represented by continuous lines, while indirect relationships are represented by dotted lines

Automatic matches of the figure's words to Homo sapiens gene names (unchecked): NOD1, NOD2, ALDH1A3, BRIX1, AHNAK, AKAP12, ATXN1, CADM1, IGFBP3, TPP1, EIF1B, SVIL, KCTD12, STAT6, FTL, STAT5B, STAT5A, FYCO1, SERPINE1, GSR, MAPRE2, RSL1D1, SHCBP1, HLA-B, MYBBP1A, SEC23B, RPL7, NIFK, HNRNPUL2, SDF2L1, RPL6, PDLIM3, RTF1, RPL4, RAB1A, RRM2, LSS, RPL36AL, RPL13A, RACGAP1, RPL32, MAT2A, PGM1, PRDX1, RPL18, ASCC1, TNFAIP8, RPL14, RPL15
